Cimetidine
Mus musculus, Comparative Toxicogenomics Database, MeSH D002927

Cimetidine results in increased expression of protein:
- Il18 (PMID 16723495)

Interactions in context:
- ABCG2 protein affects the transport of Cimetidine (PMID 15365089, 15722455)
- Cimetidine inhibits the reaction [Dihydrotestosterone binds to AR protein] (PMID 6835285)
- Cimetidine inhibits the reaction [Ethanol results in increased expression of BAX protein] (PMID 27983966)
- Cimetidine inhibits the reaction [Ethanol results in decreased expression of BCL2 protein] (PMID 27983966)
- Cimetidine inhibits the reaction [Ethanol results in increased expression of CASP12 protein] (PMID 27983966)
- Cimetidine inhibits the reaction [Ethanol results in increased expression of CASP3 protein] (PMID 27983966)
- Cimetidine inhibits the reaction [Cocaine results in increased expression of CYP1A1 protein] (PMID 11856816)
- Cimetidine inhibits the reaction [Cocaine results in increased expression of CYP2J2 protein] (PMID 11856816)
- Cimetidine inhibits the reaction [Ethanol results in increased expression of DDIT3 protein] (PMID 27983966)
- [Cimetidine results in decreased abundance of Cyclic AMP] inhibits the reaction [EGFR protein results in increased phosphorylation of EGFR protein] (PMID 17295779)
- Cimetidine inhibits the reaction [HRH1 results in decreased susceptibility to Morphine] (PMID 14569158)
- Cimetidine binds to and results in increased activity of HRH2 protein (PMID 16723495)
- Cimetidine inhibits the reaction [HRH2 results in decreased susceptibility to Morphine] (PMID 14569158)
- HRH2 protein affects the reaction [Cimetidine results in increased expression of IL18 protein] (PMID 16723495)
- Cimetidine inhibits the reaction [Ethanol results in increased expression of HSPA5 protein] (PMID 27983966)
- Cimetidine inhibits the reaction [Ethanol results in increased expression of RELA protein] (PMID 24300194)
- Cimetidine inhibits the reaction [SLC22A27 protein alternative form results in increased uptake of Carnitine] (PMID 20332632)
- SLC22A27 protein alternative form results in increased transport of Cimetidine (PMID 20332632)
- Cimetidine inhibits the reaction [SLC22A3 protein results in increased uptake of Tetraethylammonium] (PMID 10966924)
- Cimetidine inhibits the reaction [SLC22A7 protein results in increased uptake of Glutarates] (PMID 12065749)
- Cimetidine inhibits the reaction [SLC22A8 protein results in increased uptake of p-Aminohippuric Acid] (PMID 15100168)
- Cimetidine inhibits the reaction [SLC47A1 protein results in increased uptake of Cadmium] (PMID 27871888)
- Cimetidine inhibits the reaction [Cocaine results in increased expression of TNF protein] (PMID 11856816)

Effects on cell and tissue processes:
- Cimetidine inhibits the reaction [Ethanol results in increased apoptotic process], in Gastric Mucosa (PMID 27983966)
- Cimetidine inhibits the reaction [Cisplatin results in decreased cellular metabolic process], in Organ of Corti, Cell Line, Transformed (PMID 39947413)
- Cimetidine inhibits the reaction [Ethanol results in decreased glycoprotein biosynthetic process], in Gastric Mucosa (PMID 27983966)
- Cimetidine inhibits the reaction [Ethanol results in increased leukocyte migration involved in inflammatory response], in Gastric Mucosa (PMID 27983966)
- Cimetidine inhibits the reaction [Ethanol results in increased lipid catabolic process], in Gastric Mucosa (PMID 27983966)
- Cimetidine inhibits the reaction [Ethanol results in increased lipid catabolic process], in Plasma (PMID 27983966)
- Cimetidine inhibits the reaction [Ethanol results in decreased superoxide dismutase activity], in Plasma (PMID 27983966)
- Cimetidine inhibits the reaction [Ethanol results in decreased superoxide dismutase activity], in Gastric Mucosa (PMID 27983966)
- Cimetidine results in decreased xenobiotic catabolic process, in Liver (PMID 8086032)
- Cimetidine results in decreased xenobiotic catabolic process, in Kidney (PMID 8086032)
- Cimetidine results in decreased xenobiotic catabolic process, in Brain (PMID 8086032)
- [Cimetidine results in decreased xenobiotic catabolic process] which results in decreased oxidation of and results in increased susceptibility to RV 538, in Liver (PMID 8086032)
- [Cimetidine results in decreased xenobiotic catabolic process] which results in decreased oxidation of and results in increased susceptibility to RV 538, in Kidney (PMID 8086032)
- [Cimetidine results in decreased xenobiotic catabolic process] which results in decreased oxidation of and results in increased susceptibility to RV 538, in Brain (PMID 8086032)
